Mbtps1 (MGI:MGI:1927235)
Organism: Mus musculus
Type: Gene Ontology causal activity model

Annotated activities:
- Mbtps1 has endopeptidase activity [PMID 15938716]
- Mbtps1 acts causally upstream of or within lipid metabolic process [PMID 11717426]
- Mbtps1 acts causally upstream of or within protein import into nucleus [PMID 15938716]
- Mbtps1 has serine-type endopeptidase activity; input Bdnf [PMID 9990022]
Other statements:
- Mbtps1 (located in Golgi stack) [PMID 9990022]